Methylglyoxal Metabolism in an organism that the file does not name
Subsystem of Published model iMP429_fixed, a genome-scale metabolic model of an organism that the file does not name. It holds 1 reaction and 1 gene.
The model file names no subsystems; reactions are grouped by the subsystem or pathway that their identifiers have in BiGG, VMH, KEGG or MetaCyc, so a group may be only a fragment of its pathway.

- Reduced glutathione + Methylglyoxal → (R)-S-Lactoylglutathione in the cytosol. lactoylglutathione lyase (EC 4.4.1.5), encoded by stu1532.